RBM28: pathway-derived functional interactions
Reactome functional interaction network. Organism: Homo sapiens.

RBM28 acts on [activation] BMS1, DCAF13, DDX47, DDX49, DDX52, DHX37, EMG1, FBL, FCF1, HEATR1, IMP3, IMP4, KRR1, MPHOSPH10, NOC4L, NOL11, NOL6, NOP14, NOP56, NOP58, PDCD11, PWP2, RCL1, RPS14, RPS2, RPS6, RPS7, RPS9, RRP36, RRP7A, RRP9, SNU13, TBL3, UTP11, UTP14A, UTP15, UTP18, UTP20, UTP25, UTP3, UTP4, UTP6, WDR3, WDR36, WDR43, WDR46, WDR75.
RBM28 is functionally linked, without direction, to [same reaction] BOP1, EXOSC10, NOL12, RRP1, XRN2.